HTR2B: innate immunity interactions
Curated in InnateDB. Organism: Homo sapiens.

SNTA1 physically interacts with HTR2B (physical interaction). peptide array, PMID 15123239; unspecified method, PMID 15123239